Reaction: N-acetyl-L-glutamate + H2O = (R)-lactate + L-threonine
Not balanced or not checked.

The same reaction in each source database:
- ModelSEED: H2O + 3 H+ + N-Acetyl-L-glutamate = L-Threonine + D-Lactate

Names: Dehydropeptidase II; AMINOACYLASE-RXN.c.chlamyexp.ACETYL-GLU_D-LACTATE_THR; Acylase I; Aminoacylase; Aminoacylase I; Benzamidase; Hippuricase; Histozyme; N-acyl-aliphatic-L-amino acid amidohydrolase
EC numbers: 3.5.1.14 (N-acyl-aliphatic-L-amino acid amidohydrolase)
Source identifiers: ModelSEED rxn38864
MetaNetX MNXR182569
